RHEA:35039: spermidine(in) = spermidine(out)

Left side:
- spermidine [spermidine(3+)] (inside): CHEBI:57834; formula C7H22N3, charge 3; SMILES [NH3+]CCCC[NH2+]CCC[NH3+]
Right side:
- spermidine [spermidine(3+)] (outside): CHEBI:57834; formula C7H22N3, charge 3; SMILES [NH3+]CCCC[NH2+]CCC[NH3+]
Reaction SMILES (left to right): [NH3+]CCCC[NH2+]CCC[NH3+]>>[NH3+]CCCC[NH2+]CCC[NH3+]
Status: approved, transport across a membrane, chemically balanced.

Enzymes curated in Swiss-Prot (28 proteins, 10 organisms):
- Candida albicans (strain SC5314 / ATCC MYA-2876) (Yeast): DUR3, Spermidine transporter DUR3 (A0A1D8PDB5; physiological direction right-to-left; experimental; PMID:22033918); DUR31, Spermidine transporter DUR31 (A0A1D8PNR5; physiological direction right-to-left; experimental; PMID:22033918)
- Homo sapiens (Human): SLC22A2, Solute carrier family 22 member 2 (O15244; by similarity); SLC22A1, Solute carrier family 22 member 1 (O15245; by similarity); SLC22A3, Solute carrier family 22 member 3 (O75751; by similarity); SLC45A4, Polyamine-transporter SLC45A4 (Q5BKX6; experimental; PMID:40836097, PMID:41075780); SLC22A16, Solute carrier family 22 member 16 (Q86VW1; experimental; PMID:20037140); PANX1, Pannexin-1 (Q96RD7; experimental; PMID:32238926)
- Mus musculus (Mouse): Slc22a1, Solute carrier family 22 member 1 (O08966; experimental; PMID:23458604); Slc22a2, Solute carrier family 22 member 2 (O70577; curator inference; PMID:23458604); Slc45a4, Polyamine-transporter SLC45A4 (Q0P5V9; by similarity); Slc22a16, Solute carrier family 22 member 16 (Q497L8; by similarity); Panx1, Pannexin-1 (Q9JIP4; by similarity); Slc22a3, Solute carrier family 22 member 3 (Q9WTW5; by similarity)
- Plasmodium falciparum: CRT, Chloroquine resistance transporter (Q9N623; experimental; PMID:25733858)
- Plasmodium falciparum (isolate 3D7): CRT, Chloroquine resistance transporter (Q8IBZ9; experimental; PMID:25733858)
- Bos taurus (Bovine): SLC22A1, Solute carrier family 22 member 1 (A7MBE0; by similarity); SLC22A16, Solute carrier family 22 member 16 (Q17QN9; by similarity)
- Oryctolagus cuniculus (Rabbit): SLC22A1, Solute carrier family 22 member 1 (O77504; by similarity); SLC22A2, Solute carrier family 22 member 2 (Q8MJI6; by similarity)
- Pongo abelii (Sumatran orangutan) (Pongo pygmaeus abelii): SLC22A2, Solute carrier family 22 member 2 (Q5R5H7; by similarity); PANX1, Pannexin-1 (Q5REE3; by similarity)
- Rattus norvegicus (Rat): Slc22a3, Solute carrier family 22 member 3 (O88446; curator inference; PMID:23458604); Panx1, Pannexin-1 (P60570; by similarity); Slc22a1, Solute carrier family 22 member 1 (Q63089; curator inference; PMID:8955087); Slc22a2, Solute carrier family 22 member 2 (Q9R0W2; by similarity)
- Sus scrofa (Pig): SLC22A2, Solute carrier family 22 member 2 (O02713; by similarity); SLC22A1, Solute carrier family 22 member 1 (Q863T6; by similarity)
